Curated chemical-gene interactions, Comparative Toxicogenomics Database
Organism: Xenopus laevis

Interactions in context:
- the compound inhibits the reaction [[6-fluorotestosterone co-treated with Norgestrel] binds to and results in increased activity of AR.L protein] (PMID 33049310)
- the compound binds to and results in increased activity of ESR1.L protein (PMID 33049310)
- the compound binds to and results in increased activity of ESR2.L protein (PMID 33049310)

Compound: vinclozolin (MeSH C025643)
